Cesium
Canis lupus familiaris, Comparative Toxicogenomics Database, MeSH D002586

Effects on cell and tissue processes:
- Cesium affects regulation of membrane potential, in Heart, Purkinje Fibers, Cells, Cultured (PMID 1698129)
- Cromakalim inhibits the reaction [Cesium affects regulation of membrane potential], in Heart, Purkinje Fibers, Cells, Cultured (PMID 1698129)
- Pinacidil inhibits the reaction [Cesium affects regulation of membrane potential], in Heart, Purkinje Fibers, Cells, Cultured (PMID 1698129)
